MNXR138248: 2,3-diketo-5-methylthio-1-phosphopentane degradation reaction

Reaction: 2 NADH + 4 H(+) + 4-methylsulfanyl-2-oxobutanoate + formate + phosphate = 5-methylsulfanyl-2,3-dioxopentyl phosphate + 2 NAD(+) + 3 H2O
Mass and charge balanced.
Compounds:
- NADH (MNXM10; chebi:57945), C21H27N7O14P2, charge -2, SMILES NC(=O)C1=CN([C@@H]2O[C@H](COP(=O)([O-])OP(=O)([O-])OC[C@H]3O[C@@H](N4C=NC5=C4N=CN=C5N)[C@H](O)[C@@H]3O)[C@@H](O)[C@H]2O)C=CC1
- H(+) (MNXM1; mnx:PROTON), H, charge 1, SMILES [H+]
- 4-methylsulfanyl-2-oxobutanoate (MNXM276; chebi:16723), C5H7O3S, charge -1, SMILES CSCCC(=O)C(=O)[O-]
- formate (MNXM39; chebi:15740), CHO2, charge -1, SMILES [H]C(=O)[O-]
- phosphate (MNXM9; chebi:43474), HO4P, charge -2, SMILES [H]OP(=O)([O-])[O-]
- 5-methylsulfanyl-2,3-dioxopentyl phosphate (MNXM162358; chebi:58828), C6H9O6PS, charge -2, SMILES CSCCC(=O)C(=O)COP(=O)([O-])[O-]
- NAD(+) (MNXM8; chebi:57540), C21H26N7O14P2, charge -1, SMILES NC(=O)C1=CC=C[N+]([C@@H]2O[C@H](COP(=O)([O-])OP(=O)([O-])OC[C@H]3O[C@@H](N4C=NC5=C4N=CN=C5N)[C@H](O)[C@@H]3O)[C@@H](O)[C@H]2O)=C1
- H2O (WATER; mnx:WATER), H2O, charge 0, SMILES [H]O[H]

The same reaction in each source database:
- BiGG DKMPPD3 (2,3-diketo-5-methylthio-1-phosphopentane degradation reaction): Formate + 4 H+ + 2 Nicotinamide adenine dinucleotide - reduced + Phosphate + 2-keto-4-methylthiobutyrate = 3 H2O H2O + 2 Nicotinamide adenine dinucleotide + 2,3-diketo-5-methylthio-1-phosphopentane
- ModelSEED rxn08349 (2,3-diketo-5-methylthio-1-phosphopentane degradation reaction; DKMPPD3): 3 H2O + 2 NAD + 2,3-diketo5-methylthio-1-phosphopentane = 2 NADH + Phosphate + Formate + 4 H+ + 4-methylthio 2-oxobutyrate
